Latanoprostene bunod (USAN/INN)
KEGG drug D10441
Also called: Vyzulta (TN)

[Properties]
Formula: C27H41NO8
Exact mass: 507.2832
Mol weight: 507.62

[Efficacy]
Antiglaucoma, Prostaglandin F receptor agonist

[Diseases]
Open-angle glaucoma

[Targets]
PTGFR

[Pathways of the targets]
Neuroactive ligand-receptor interaction (hsa04080)

[Class]
Hormonal agent
DG01961  Prostaglandin derivative
DG01960  Prostaglandin F derivative
Ophthalmic agent
DG03201  Intraocular pressure lowering agent

[Classification]
Anatomical Therapeutic Chemical (ATC) classification > S SENSORY ORGANS > S01 OPHTHALMOLOGICALS > S01E ANTIGLAUCOMA PREPARATIONS AND MIOTICS > S01EE Prostaglandin analogues > S01EE06 Latanoprostene bunod
USP drug classification > Ophthalmic Agents > Intraocular Pressure Lowering Agents > Prostaglandin and Prostamide Analogs, Ophthalmic > Latanoprostene Bunod
Drug groups > Hormonal agent > DG01961  Prostaglandin derivative > DG01960  Prostaglandin F derivative
Drug groups > Ophthalmic agent > DG03201  Intraocular pressure lowering agent
Drug classes > Ophthalmic agent > DG03201  Intraocular pressure lowering agent
Target-based classification of drugs > G Protein-coupled receptors > Rhodopsin family > Prostaglandin > PTGFR
New drug approvals in the USA [br08319.html] > New molecular entities and new therapeutic biological products
New drug approvals in the USA, Europe and Japan [br08328.html] > Approval dates by FDA, EMA and PMDA

[Comment]
prostaglandin F2-alpha derivative
ATC code: S01EE06
Product: D10441<US>

[Cross-references]
CAS: 860005-21-6
PubChem: 172232534
